Active Protein C complex
Organism: Homo sapiens
Complex Portal accession: CPX-6224
Also called: APC complex
Assembly: Heterodimer

Vitamin K-dependent serine-type endopeptidase complex of the blood coagulation pathway that prevents coagulation and stimulates fibrinolysis by inactivating factors Va (CPX-6216) and VIIIa (CPX-929) in the presence of Vitamin K-dependent protein S (P07225) calcium ions and phospholipids. Also has cytoprotective effects that protects endothelial cell barrier function. Its zymogen form is activated by minor proteolysis by the thrombin-thrombomodulin complex (CPX-6223) to form active protein C.

Properties: Uses calcium and sodium ions as cofactors.

Gene Ontology: calcium ion binding (GO:0005509); serine-type endopeptidase complex (GO:1905370); sodium ion binding (GO:0031402); extracellular space (GO:0005615); negative regulation of blood coagulation (GO:0030195); serine-type endopeptidase activity (GO:0004252); proteolysis (GO:0006508)

Components:
- PROC processed chain (Vitamin K-dependent protein C, UniProt P04070-PRO_0000028109), 1 copy
- PROC processed chain (Vitamin K-dependent protein C, UniProt P04070-PRO_0000028110), 1 copy

Disease: Hereditary thrombophilia due to congenital protein C deficiency [MONDO:0019145]: an inherited coagulation disorder characterized by deep venous thrombosis symptoms due to reduced synthesis and/or activity levels of protein C.
EC: 3.4.21.69
Reactome: R-HSA-141050
PDB structures: 1aut
Evidence: physical interaction evidence used in manual assertion (ECO:0000353); wwpdb:3f6u
References: PMID 12524220, PMID 12029084, PMID 25651845